Mbnl1 (MGI:MGI:1928482)
GO-CAM causal activity model. Organism: Mus musculus.

Annotated activities:
- Mbnl1 acts causally upstream of or within alternative mRNA splicing, via spliceosome [sequence orthology: GO_REF:0000008]
- Mbnl1 acts causally upstream of or within skeletal muscle tissue development (results in development of skeletal musculature) [mutant phenotype: PMID 16717059]
- Mbnl1 acts causally upstream of or within alternative mRNA splicing, via spliceosome (occurs in heart) [mutant phenotype: PMID 19075228]
- Mbnl1 acts causally upstream of or within mRNA splice site recognition (occurs in skeletal musculature) [mutant phenotype: PMID 16717059]
- Mbnl1 acts causally upstream of or within mRNA splice site recognition [mutant phenotype: PMID 14671308]
Other statements:
- Mbnl1 (located in cytoplasm (part of heart)) [direct assay: PMID 19075228]
- Mbnl1 (located in cytoplasm (part of skeletal musculature; part of cell of skeletal muscle)) [direct assay: PMID 16717059]
- Mbnl1 (located in cytoplasm) [direct assay: PMID 15830352]
- Mbnl1 (located in nucleus (part of heart)) [direct assay: PMID 19075228]
- Mbnl1 (located in nucleus (part of skeletal musculature; part of cell of skeletal muscle)) [direct assay: PMID 16717059]
- Mbnl1 (located in nucleus) [sequence orthology: GO_REF:0000008]